# RAD23A
Type: protein
Organism: Homo sapiens
Identifier: P54725
Protein name: Lysine-specific demethylase RAD23A

Curated causal relations that act on it:
1. DDB1 (DNA damage-binding protein 1) up-regulates RAD23A (indirect).
  Evidence (PMID 24086044): GG-NER is initiated by the GG-NER specific factor XPC-RAD23B, in some cases with the help of UV-DDB (UV-damaged DNA-binding protein).
2. DNA_damage (stimulus) up-regulates RAD23A (indirect).
  Evidence (PMID 24086043): GG-NER is initiated by the GG-NER specific factor XPC-RAD23B, in some cases with the help of UV-DDB (UV-damaged DNA-binding protein).
3. UBE3A (Ubiquitin-protein ligase E3A) destabilizes RAD23A by polyubiquitination.
  Evidence (PMID 10373495; Chlorocebus aethiops, COS-7 cell): Here we report the identification of HHR23A, one of the human homologues of the yeast DNA repair protein Rad23, as an E6-independent target of E6AP. E6AP-mediated ubiquitination and degradation of HHR23A and HHR23B.
4. SMURF1 (E3 ubiquitin-protein ligase SMURF1) acts, with unknown effect, on RAD23A by ubiquitination.
  Evidence (PMID 20804422; in vitro): Recombinant proteins were used to profile substrate ubiquitination by the Smurf1 ubiquitin ligase on a global scale using protein microarrays. T Proteins ubiquitinated on the protein microarray were confirmed as potential substrates of the Smurf1 activity using an off chip in vitro ubiquitination assay.